slc12a8 (ZFIN:ZDB-GENE-030131-5654)
GO-CAM causal activity model. Organism: Danio rerio.

Annotated activities:
- slc12a8 acts causally upstream of or within cilium assembly [mutant phenotype: PMID 27903883]